Caption: Arachidonic acid metabolic pathway [], COX-1 cyclooxygenase 1, COX-2 cyclooxygenase 2, TXA2 Thromboxane A2, PGI2 prostaglandin I2
Paper: An outlook on suicide enzyme inhibition and drug design. Mina Hajizadeh, et al. 2022;19(5):1575-1592. PMC8501922, F1
Pathway figure: An outlook on suicide enzyme inhibition and drug design
